Pathway figure: Pattern diagram of immune cell response process triggered by PRR signal triggered by HSV-1 infection
Paper: Cellular Processes Induced by HSV-1 Infections in Vestibular Neuritis. Zhengdong Zhao, et al. Viruses. 2024 Jan;16(1). PMC10819745, F3
Automatic matches of the figure's words to Homo sapiens gene names (unchecked): TLR2, MYD88, IRAK1, IRAK4, TRAF6, MAL, TLR3, TLR7, TLR8, TLR9, MAVS, TRAF3, TBK1, CGAS, IFI16, IRF3, INF2

Caption: Pattern diagram of immune cell response process triggered by PRR signal triggered by HSV-1 infection. Inducing the secretion of inflammatory cytokines or IFN through the TLR signaling pathway (left, middle) or RLR signaling pathway (right). In the TLR signaling pathway, TLR2 recognizes signals induced by HSV-1 envelope proteins, such as gB or gD. The signal is transmitted to the cytoplasm, where MyD88 binds to the cytoplasmic domain of TLR2, leading to the activation of transcription factors like NF-κB. This activation promotes the translocation of P50/P65 into the nucleus and increases the expression of inflammatory cytokines and IFN-1. Additionally, TLR3, TLR7/8, and TLR9 signaling are activated by dsRNA, ssRNA, or CpG DNA, respectively, in endosomes. These signals activate IRF-3, IRF-7, and NF-κB, ultimately resulting in increased expression of inflammatory cytokines, IFN-1, IFN-III, and interferon-stimulated genes (ISGs). In the RLR signaling pathway, RIG-I and MDA5, which contain N-terminal caspase activation and recruitment domains, recruit and activate the mitochondrial antiviral signaling (MAVS) protein to mediate signal transduction. The activated MAVS protein further activates downstream signaling, promoting the expression of inflammatory cytokines and IFN. Both pathways contribute to the immune response against HSV-1 infection by triggering the production of inflammatory cytokines and interferons, which play crucial roles in controlling viral replication and coordinating innate and adaptive immune responses
